TEAD2: pathway-derived functional interactions
Reactome functional interaction network. Organism: Homo sapiens.

TEAD2 is functionally linked, without direction, to [same complex, same reaction, shared input] TBXT, WWTR1, YAP1.
TEAD2 is functionally linked, without direction, to [same complex, shared input] FOXH1, SMAD2, SMAD3.
TEAD2 is functionally linked, without direction, to [same reaction, shared input] TEAD1, TEAD4.
TEAD2 is functionally linked, without direction, to [same reaction] CTNNB1, FOXA1, FOXA2, LEF1, RUNX3, TCF7, TEAD3.